MYOD1 (myogenic differentiation 1)
Homo sapiens, PhosphoSitePlus regulatory sites

Protein type: DNA-binding; RNA splicing; Transcription factor
UniProt: P15172

Modified sites with a known effect (7):
- Y30 phosphorylation: FATTDDFyDDPCFDS | domain Basic | process: cell differentiation, inhibited; cell cycle regulation; DNA repair, induced; transcription, induced | note: 30F mutant overides senescence-associated inhibition of the myogenic program | PMID 28446595
- K99 acetylation: RCLLWACkACKRKTT | domain Basic | function: molecular association, regulation; protein conformation | process: cell differentiation, induced; transcription, induced | protein binding: p300 (induced); CBP (induced) | other binding: DNA (induced) | PMID 10619020; 18222173
- K102 acetylation: LWACKACkRKTTNAD | domain Basic | function: molecular association, regulation; protein conformation | process: cell differentiation, induced; transcription, induced | protein binding: p300 (induced) | other binding: DNA (induced) | PMID 10619020; 18222173
- K104 acetylation: ACKACKRkTTNADRR | domain Basic | function: molecular association, regulation; protein conformation | process: cell differentiation, induced; transcription, induced | other binding: DNA (induced) | PMID 10619020
- T115 phosphorylation: ADRRKAAtMRERRRL | domain HLH | function: activity, inhibited | PMID 9751114
- S200 phosphorylation: YSGDSDAsSPRSNCS | domain Myf5 | function: molecular association, regulation; activity, inhibited | process: transcription, inhibited | protein binding: SUV39H1 (induced) | other binding: DNA (induced) | note: MyoD binding to SUV39H1 results in SUV39H1 binding to DNA. | PMID 20026657
- S201 phosphorylation: SGDSDASsPRSNCSD | domain Myf5 | function: molecular association, regulation; activity, inhibited | process: transcription, inhibited | protein binding: SUV39H1 (induced) | other binding: DNA (induced) | note: MyoD binding to SUV39H1 results in SUV39H1 binding to DNA. | PMID 20026657
